Fxyd3 (MGI:MGI:107497)
GO-CAM causal activity model. Organism: Mus musculus.

Annotated activities:
- Fxyd3 has ATPase binding [PMID 15743908]
- Fxyd3 acts causally upstream of or within regulation of catalytic activity [PMID 15743908]
- Fxyd3 has protein binding [PMID 15743908]
Other statements:
- Fxyd3 (located in endoplasmic reticulum membrane) [PMID 15743908]